(2E,7Z,10Z,13Z,16Z)-docosa-2,7,10,13,16-pentaenoyl-CoA (cpd32008) in ModelSEED biochemistry

formula C43H64N7O17P3S, charge -4, mass 1075.997; SMILES CCCCC/C=C\C/C=C\C/C=C\C/C=C\CCC/C=C/C(=O)SCCNC(=O)CCNC(=O)[C@H](O)C(C)(C)COP(=O)([O-])OP(=O)([O-])OC[C@H]1O[C@@H](n2cnc3c(N)ncnc32)[C@H](O)[C@@H]1OP(=O)([O-])[O-]; InChIKey XSIBQUOFLNIVEK-XPBIURITSA-J

Synonyms: (2E,7Z,10Z,13Z,16Z)-docosapentaenoyl-CoA; (2E,7Z,10Z,13Z,16Z)-docosapentaenoyl-coenzyme A(4-); 2trans,7cis,10cis,13cis,16cis-docosapentaenoyl-CoA(4-); 3'-phosphonatoadenosine 5'-{3-[(3R)-3-hydroxy-4-({3-[(2-{[(2E,7Z,10Z,13Z,16Z)-docosa-2,7,10,13,16-pentaenoyl]sulfanyl}ethyl)amino]-3-oxopropyl}amino)-2,2-dimethyl-4-oxobutyl] diphosphate}; trans-adre-2-enoyl-CoA

MetaCyc CPD-17368; ChEBI 76416

Formed in:
- (3R)-hydroxyadrenoyl-CoA <=> H2O + (2E,7Z,10Z,13Z,16Z)-docosa-2,7,10,13,16-pentaenoyl-CoA (rxn45872)
Consumed in:
- NADPH + H+ + (2E,7Z,10Z,13Z,16Z)-docosa-2,7,10,13,16-pentaenoyl-CoA => NADP + (7Z,10Z,13Z,16Z)-Docosatetraenoyl-CoA (rxn41107, EC 1.3.1.93)